# TC 1.D: Non-Ribosomally Synthesized Channels

Non-ribosomally synthesized channels. These molecules, often chains of L- and D-amino acids as well as other small molecular building blocks such as hydroxy acids (i.e., lactate), form oligomeric transmembrane ion channels. Voltage may induce channel formation by promoting assembly of the oligomeric transmembrane pore-forming structure. These depsipeptides are often made by bacteria and fungi as agents of biological warfare. Other substances, completely lacking amino acids, are also capable of channel-formation. Man-made nanopores are also included in this subclass which may transport water (Lynch et al. 2020).  Chemical and biological modifications of functionalised nanopores have been reviewed (Cairns-Gibson and Cockroft 2022).  Advances in the de novo design of artificial transporters and channels have been reviewed (Zhou and Lu 2022).  Synthetic peptide scaffolds as ion channels and molecular carriers have also been reviewed (Pérez-Pérez et al. 2025).  Different kinds of synthetic ion channels including their design principles, dynamic regulations and therapeutic applications have been reviewed (Yan and Liu 2025) (Huang et al. 2024). Kohata and Kinbara 2025 summarized recent progress in the area of synthetic transmembrane ion transport systems, focusing on the channel type, with an emphasis on their bioapplications as anticancer agents.

1.D.1  The Gramicidin A (Gramicidin A) Channel Family
1.D.2  The Channel-forming Syringomycin (Syringomycin) Family
1.D.3  The Channel-Forming Syringopeptin (Syringopeptin) Family
1.D.4  The Tolaasin Channel-forming (Tolaasin) Family
1.D.5  The Alamethicin (ALM) or Peptaibol Antibiotic Channel-forming (Alamethicin) Family
1.D.6  The Complexed Poly 3-Hydroxybutyrate Ca2+ Channel (cPHB-CC) Family
1.D.7  The Beticolin (Beticolin) Family
1.D.8  The Saponin (Saponin) Family
1.D.9  The Polyglutamine Ion Channel (PG-IC) Family
1.D.10  The Ceramide-forming Channel (Ceramide) Family
1.D.11  The Cyclic Lipopeptide Surfactin (Surfactin) Family
1.D.12  The Beauvericin (Beauvericin) Family
1.D.13  The DNA-delivery Amphipathic Peptide Antibiotics (DAPA) Family
1.D.14  The Synthetic Leu/Ser Amphipathic Channel-forming Peptide (L/S-SCP) Family
1.D.15  The Daptomycin (Daptomycin) Family
1.D.16  The Synthetic Amphipathic Pore-forming Heptapeptide (SAPH) Family
1.D.17  The Combinatorially-designed, Pore-forming, β-sheet Peptide (CPβ-Peptide) Family
1.D.18  The Pore-forming Guanosine-Bile Acid Conjugate (GBC) Family
1.D.19  The Ca2+ Channel-forming Drug, Digitoxin (Digitoxin) Family
1.D.20  The Pore-forming Polyene Macrolide Antibiotic/fungal Agent (PMAA) Family
1.D.21  The Lipid Nanopore (LipNP) Family
1.D.22  The Proton-Translocating Carotenoid Pigment, Zeaxanthin (Zeaxanthin) Family
1.D.23  The Phenylene Ethynylene Pore-forming Antimicrobial (PEPA) Family
1.D.24  The Marine Sponge Polytheonamide B (pThB) Family
1.D.25  The Arylamine Foldamer (AAF) Family
1.D.26  The Dihydrodehydrodiconiferyl alcohol 9'-O-β-D-glucoside (DDDC9G) Family
1.D.27  The Thiourea isosteres Family
1.D.28  The Lipopeptaibol (Lipopeptaibol) Family
1.D.29  The Macrocyclic Oligocholate (Oligocholate) Family
1.D.30  The Artificial Hydrazide-appended pillar[5]arene Channels (HAPA-C) Family
1.D.31  The Amphotericin B (Amphotericin) Family
1.D.32  The Pore-forming Novicidin (Novicidin) Family
1.D.33  The Channel-forming Polytheonamide B (Polytheonamide B) Family
1.D.34  The Channel-forming Oligoeser Bolaamphiphile (Bolaamphiphile) Family
1.D.35  The Pore-forming cyclic Lipodepsipeptide (Lipodepsipeptide) Family
1.D.36  The Oligobornene Ion Channel (Oligobornene) Family
1.D.37  The Hibicuslide C (Hibicuslide) Family
1.D.38  The Cyclic Peptide Nanotube (cPepNT) Family
1.D.39  The Light-controlled Azobenzene-based Amphiphilic Molecular Ion Channel (AAM-IC) Family
1.D.40  The Protein-induced Lipid Toroidal Pore (Lipid Pore) Family
1.D.41  The Sprotetonate-type Ionophore (Spirohexanolide) Family
1.D.42  The Phe-Arg Tripeptide-Pillar[5]Arene Channel (TPPA-C) Family
1.D.43  The Triazole-tailored Guanosine Dinucleoside Channel (TT-GDN-C) Family
1.D.44  The Synthetic Ion Channel with Redox-active Ferrocene (ICRF) Family
1.D.46  The DNA Nanopore (DnaNP) Family
1.D.47  The Pore-forming Synthetic Cyclic Peptide (PSCP) Family
1.D.48  The Pore-forming Syringomycin E (Syringomycin E) Family
1.D.49  The Transmembrane Carotenoid Radical Channel (CRC) Family
1.D.50  The Amphiphilic bis-Catechol Anion Transporter (AC-AT) Family
1.D.51  The Protein Nanopore (ProNP) Family
1.D.52  The Aromatic Oligoamide Macrocycle Nanopore (OmnNP) Family
1.D.53  The alpha, gamma-Peptide Nanotube (a,gPepNT) Family
1.D.54  The potassium-selective Hexyl-Benzoureido-15-Crown-5-Ether Ion Channel (HBEC) Family
1.D.55  The Porphyrin-based Nanopore (PorNP) Family
1.D.56  The Alpha-Aminoisobutyrate Oligomeric Nanopore (AibNP) Family
1.D.57  The Lipid Electro-Pore (LEP) Family
1.D.58  The Anion Transporting Prodigiosene (Prodigiosene) Family
1.D.59  The Anion Transporting Perenosin (Perenosin) Family
1.D.60  The Alpha,Gamma-Cycic Peptide (AGCP) Family
1.D.61  The 4,4'-dinotropicolinanilide compound 28 (DNPA28) Family
1.D.62  The Bis-Triazolyl Diguanosine Derivative Channel-forming (TDG) Family
1.D.63  The Peptide-based Nanopore (PepNP) Family
1.D.64  The Carbon Nanotube (CarNT) Family
1.D.65  The Pore-forming Amphidinol (Amphidinol) Family
1.D.66  The Helical Macromolecule Nanopore (HmmNP) Family
1.D.67  The Crown Ether-modified Helical Peptide Ion Channel (CEHP) Family
1.D.68  The Pore-forming Pleuronic Block Polymer (PPBP) Family
1.D.69  The Conical Nanopore (ConNP) Family
1.D.70  The Metallic (Au/Ag/Pt/graphene) Nanopore (MetNP) Family
1.D.71  The Synthetic TP359 Peptide (TP359) Family
1.D.72  The Chloride Carrier Triazine-based Tripodal Receptor (CCTTR) Family
1.D.73  The Mesoporous Silica Nanopore (SilNP) Family
1.D.74  The Stimulus-responsive Synthetic Rigid p-Octiphenyl Stave Pore (SSROP) Family
1.D.75  The Synthetic Pillar Arene Backbone Tubular Peptide (PAB-TP) Family
1.D.76  The Reversible Photo-gated Acylhydrazone-containing Crown Ether Triad Transmembrane Channel (PAH-CET) Family
1.D.77  The acyclic bolaamphiphile (ACBA) Family
1.D.78  The Acyclic 3-Aminobenzoate/Alanine Octapeptide (ACOC) Family
1.D.79  The Divalent and Trivalent Cation-transporting Monoterpenoid, Hinokitiol (Hinokitiol) Family
1.D.80  The Fluorinated Sugar-Tripeptide (FSTP) Family
1.D.81  The Synthetic Tetrapeptide Amphiphile (TPA) Family
1.D.83  The Pore-forming Lipopeptide Iturin (Iturin) Family
1.D.84  The Aromatic Helical Origomeric Channel (AHOC) Family
1.D.85  The Silicon Nanopore (SNP) Family
1.D.86  The Inositol-phosphate-actuated Nanopore (InsP-NP) Family
1.D.87  The Helical Peptide-modified Pillar[5]arene Pore-forming (Pilararene) Family
1.D.88  The Hydrogel-conducting Polymer Asymmetric Heterogeneous Membrane (HPAHM) Family
1.D.89  The Polymer/Graphene oxide Heterogeneous Nanoporous Membrane (PGoHM) Family
1.D.90  The Channel-forming Transmembrane Multi-block Amphiphile (CTMA) Family
1.D.91  The pH-low Insertion Peptide (pHLIP) Family
1.D.92  The Cyclic Peptide-Polymer Conjugate (CPPC) Family
1.D.93  The Fumaramide Self-assembled Transmembrane Anion Channel (Fumaramide) Family
1.D.94  The Lipophilic Bromo-Guanosine Derivative (LBGD) Family
1.D.95  The Synthetic Alpha-Helical Ion-conducting Barrel (SAHIB) Family
1.D.96  The Stacked Imidazole I-Quartet Superstructure Channel (I-Quartet) Family
1.D.97  The Diketal Mannitol Anion Channel (DKM-AC) Family
1.D.98  The bis-Diol Anion Channel (BD-AC) Family
1.D.99  The Rigid-Rod Scaffold Anion Channel (RR-AC) Family
1.D.100  The Leucine (L)-Lysine (K) Synthetic Peptide Channel-forming (LK-SPC) Family
1.D.101  The Ligand-gated Pi-stacked Synthetic Ion Channel (LP-SIC) Family
1.D.102  The Monopeptide-based Artificial Anion Channel (MP-AAC) Family
1.D.103  The Synthetic Pillararene-based Unimolecular Tubular Channel (PUC) Family
1.D.104  The Metal-Induced Synthetic Beta Barrel Porin (MISBB) Family
1.D.106  The Synthetic Self-assembly Hydrophobic Aromatic Pore-forming (SSHAP) Family
1.D.107  The Putative Broad-spectrum Antimicrobial Peptide, HJH-1 (HJH-1) Family
1.D.108  The Conductive Copper Hollow Fiber (Cu-HF) Family
1.D.109  The Lipid-Peptide Toroidal Pore (LPTP) Family
1.D.110  The Pnictogen-bonded Compound Channel (PBCC) Family
1.D.111  The Pore-forming Calix[6]arene (CX6) Family
1.D.112  The Carbon-Nitride Nanotube Membrane (CN-NT) Family
1.D.113  The Synthetic Channel-forming (LSSLLSL)3-CONH2 Peptide (LS21) Family
1.D.114  The Pore-forming and Na+ Channel-interacting Ladder-shaped Polyether (LPE) Family
1.D.115  The Pore-forming Fengycin (Fengycin) Family
1.D.116  The Soft-Matter Nanotube (SMNT) Family
1.D.117  The Pore-forming Synthetic KIA Peptide (KIA) Family
1.D.118  The Pore-forming B18 Peptide derived from the B49Mod1 Protein (B49-B18) Family
1.D.119  The Conical Gold Nanotube (CGNT) Family
1.D.120  The Transmembrane Bis-cholic Acid Derivative (BCAD) Family
1.D.121  The Amphiphilic Dendritic Dipeptide Helical Pore-forming (AKKP) Family
1.D.122  The TRP-PK1 Channel, derived from the 4th TMS of TRPV4 (TRP-PK1) Family
1.D.123  The Ganoderma Triterpenoid (GT) Family
1.D.124  The Cell-Permeable Myristoylated Synthetic Peptide, TMEM39AS41 (TMEM39AS41) Family
1.D.125  The Ligand-gated Ion-Channel Mimetic Nanopore Membrane with an On-Board Transmembrane Microbattery (LG-NP) Family.
1.D.126  The Cyclic Gamma-Peptide Water Channel (gamma-CP) Family
1.D.127  The Aromatic Helical Polymer Nanochannel (ArHP-NC) Family
1.D.128  The Pore-supported Lipid Membrane (PsLM) Family
1.D.129  The Biomimetic Charged Nanocone (BMCNC) Family
1.D.130  The Permeable Temperature-sensitive Microcapsule (PTMC) Family
1.D.131  The Peptide Pore-forming Anion Channel (PPAC) Family
1.D.132  The Synthetic DNA/alpha-Hemolysin Pore (DNA-HL) Family
1.D.133  The Temporizin (TPZ) Family
1.D.134  The Anti-Fungal Pore-forming Peptide (Bac8c) Family
1.D.135  The Synthetic Anisotropic Ligand-responsive NanoPore (SAL-NP) Family
1.D.136  The Lipid Sponge Droplet Nanopore (LSD-NP) Family
1.D.137  The 5-HT3 (Serotonin) Receptor Nanopore (SR-NP) Family
1.D.138  The GALA Synthetic Peptide (GALA) Family
1.D.139  The Computationally Designed Transmembrane Protein Pore (CD-TMPP) Family
1.D.140  The Light-sensitive Supramolecular Anion Channel (L-SMAC) Family
1.D.141  The Itraconazole/DMSO Pore-forming Complex (It/DM-P) Family
1.D.142  The Aminoimidazole Amphiphile Channel (AIAC) Family
1.D.143  The Hexameric Cyclic Helicate/(Fe(II))5-coordinated Pentafoil Knot (CHPK) Family
1.D.144  The Synthetic Mycobacterium-specific Pore-forming Disruption 1 Peptide (MAD1) Family
1.D.145  The TiO2 Nanochannel (TiO2-NC) Family
1.D.146  The Halogen-bond-mediated Artificial Chloride Channel (HACC) Family
1.D.147  The Two-dimensional Metalic Nanofluidic Molybdenum disulfide, MoS2 Membrane (MoS2M) Family
1.D.148  The Synthetic Ion Channel Formed by Multiblock Amphiphile with Anisotropic Dual-Stimuli-Responsiveness (ChMAAR) Family.
1.D.149  The Rosette Nanotube Porin (RosNT) Family
1.D.150  The Synthetic Transmembrane Pore-forming Beta-Barrel Protein (PBBP) Family
1.D.151  The Aromatic Amphipathic Alpha-helical Peptide-Ion Channel (AAAP-IC) Family
1.D.152  The Dihydrazide/Dialdehyde Anion Nanochannel (DDA-NC) Family
1.D.153  The Hetero-Oligomeric Peptidic Synthetic 3-in-1 Transporter (HOP-3in1T) Family
1.D.154  The Toroidal Type Ion Pore-forming Thiocolchicoside (TCC) Family
1.D.155  The Toroidal Type Ion Pore-forming Taxol (Taxol) Family
1.D.156  The Alpha-Aminoxy Acid Channel (AAAC) Family
1.D.157  The Phospholipid Bilayer Water Pore (WaterP) Family
1.D.158  The alpha-Helical Barrel, Cation-selective Pore (HBCP) Family
1.D.159  The Fluorescent Barrel-Rosette M+/Cl- Channel (FBR-Ch) Family
1.D.160  The EXP2 Nanopore (EXP2-NP) Family
1.D.161  The Metal-Organic Framework Exoskeleton (MOF-E) Family
1.D.162  The Multiblock Amphiphile (MA) Family
1.D.163  The p-Octiphenyl beta-Barrel with LWV Triad (POP-BB) Family
1.D.164  The Cell-penetrating Amphipathic Peptide, Pep-1 (Pep-1) Family
1.D.165  The Carbon Film Solid-State NanoPore (SS-NP) Family
1.D.166  The Fluorescent Probe (Tetraphenylethene) Anion Transporter (FP-AT) Family
1.D.167  The Photomodulatable Stiff-Stilbene Based Bis(thio)urea Channel (PSS-Btc-Ch) Family
1.D.168  The Proton-conducting Quinolone-derived Nanopore (PQNP) Family
1.D.169  The Ion Transporting beta-Alanine Nanodot (Ala-CD) Family
1.D.170  The Kaempferol Derivative Pore-forming (KDP) Family
1.D.171  The Cyclo-Oligo-(1 6)-beta-D-Glucosamine-based Artificial Anion Channel (COGAAC) Family
1.D.172  The Acyclic αγα-Tripeptide with Fluorinated-Furanoid Sugar Framework (ATFFF) Family
1.D.173  The Synthetic Self-assembled Mannitol-based Nanotube Pore (SSMNP) Family
1.D.174  The Synthetic Self-assembled 2-hydroxy-N1,N3-diarylisophthalamide (SSHI) Family
1.D.175  The Artificial Lipoid-supported Anion Porin Ensemble (ALAPE) Family
1.D.176  The Hydroxyl-rich Cholesterol-Flexible Alkyl Chain-Crown Ether Ion Transporter (H-CIT-A-CE) Family
1.D.177  The Peptide-appended Pillar[5]arene (PAPA) Family
1.D.178  The Semiaza-Bambusuril (Semiaza-Bambusuril) Family
1.D.179  The Hybrid Pyridine-Pyridone Foldamer Channel (HPPFC) Family
1.D.180  The Phenazine Substance (PS) Family
1.D.181  The Synthetic Pore-forming Peptide, pPorA/U (pPor) Family
1.D.182  The Nanoparticle Blockage-enabled Nanopore Gating with Tunable Memory (NpNp) Family
1.D.183  The Nanopore-based Biosensor (NP-BS) Family
1.D.184  Ion-selective Crown-ether Crystal Pore (IS-CE-P) Family
1.D.185  The Artificial Nuclear Pore Complex FG-NUP (FG-NUP) Family
1.D.186  The Biomimetic Photoresponsive Ion-transporting Metal-Organic Nanopore (BPI-MONP) Family
1.D.187  The Biomimetic Potassium Ion-selective Nanopore (K+ NP) Family
1.D.188  The Hydrophobic/Hydrophilc Nanopore (HH-NP) Family
1.D.189  The Centella asiatica Magnesium Oxide Nanoprticle Pore-forming (Ca-MgO-NPP) Family
1.D.190  The Mechanosensitive Fluorinated Amphiphilic Cyclophane Potassium Channel (FAC-KCh) Family
1.D.191  The Engineered Holin-based Nanopore (EHN) Family
1.D.192  The Single-Chain-Heteropolymer-derived pH-gated K+ Channel (SCHK) Family
1.D.193  The Amphiphilic Antimicrobial β-Stranded [KL]n Peptide ([KL]nP) Family
1.D.194  The Intestinalin (P30) Peptide derived from LysC of Clostridium intestinale (Intestinalin) Family
1.D.195  The α-Helical D-amino Acid Pore-forming (D-PORE) Family
1.D.196  The Metal-Organic Framwork NanoPore (MOF-NP) Family
1.D.197  The Squaramide-based Anionophore (SbA) Family
1.D.198  The Mxene-Graphine oxide Membrane (MGOm) Family
1.D.199  The Synthetic Porphyrin Box Monosaccharide Transporter (PB-MT) Family
1.D.200  The Polystyrene Nanoparticle Ion-selective Pore (PS-NPP) Family
1.D.201  The Artificial Fluorine-based Macrocyclic Channel (FMC) Family
1.D.202  The Transmembrane Peptide-Chondroitin Sulphate‑Gold Nanoparticle (TAT-CS@Au) Family
1.D.203  The DNA-Origami-Protein Nanopore (DOP-NP) Family
1.D.204  The Synthetic Potassium Ion Channel (SPIC) Family
1.D.205  The Macrocyclic Solid Nanochannel (MS-NC) Family
1.D.206  The Electricity/Wettability-controlled Dopamine Nanochannel (EW-DNC) Family
1.D.207  The Freeze Tolerance System in Aquatic Ectothermic Vertebrates (FTS-AEV) Family.
1.D.208  The Metal-Organic Complex (MOC) Anion Channel (MOC-ACh) Family
1.D.209  The Pyridine-2,6-Dicarboxamide (PDA) Unit in a Macrocycle (PDA-MC-ACh) Family
1.D.210  The Polyhydrazide-based Organic Nanotube Iodide Channel (PH-ICh) Family
1.D.211  The Phenylalanine-based Peptide Cation Channel (PAP-CCh) Family
1.D.212  The Self-Assembled Anion Channel (SAAC) Family
1.D.213  The Self-Assembled Peptide Anion Channel (SAP-ACh) Family
1.D.214  The Synthetic Chloride Membrane Transporter (SCMTR) Family
1.D.215  The Chalcoen Bond Donor Trimer (CBDT) Family
1.D.216  The 1,2,3-Triazole Group-containing Compound (1,2,3-TGC) Family
1.D.217  The Tetrafluoroiodobenzyl-decorated Monopeptide Scaffold (TFIB-MS-AT) Family
1.D.218  The Intrinsic Permeability of Lipid Membranes (IPLM) Family
1.D.219  The Bionic Ion Pair Receptor Nanochannel (BIPR-NC) Family
1.D.220  The Aminocyclodextrin Ion Channel (Acd-IC) Family
1.D.221  The OctiPhenyl-Beta Barrel (OP-BB) Family
1.D.222  The TetraCyanoResorcin[4]Arene Ion Channel (TCRA-IC) Family
1.D.223  The Oxacalix[2]Arene[2]Triazine-derived Channel (OAT-C) Family
1.D.224  The Biotin[6]Uril Hexaacid Anion Carrier (BUH-AC) Family
1.D.225  The Sulfur-containing Foldamer-based artificial Lithium Channel (SF-LCh) Family
1.D.226  The L-Tyrosine-modified NanoChannel (TmNC) Family
1.D.227  The Extracorporeal Life-support Silicon Membrane (ELSM) Family
1.D.228  The Self-assembled Peptide-bound Ni2+ Metallomacrocycle (SPNM) Family
1.D.229  The Electrically Tunable Nano-Pore (ET-NP) Family
1.D.230  The Perylene Diimide-based Metal-Organic Cage (PD-MOC4c) Family
1.D.231  The Artificial Liposome Compartment with Size Exclusion Molecular Transport (ALC-SET) Family
1.D.232  The Bionic TransMembrane NanoChannel (BTM-NC) Family
1.D.233  The High-density Elastomeric Chloride Nanochannel (HME-CN) Family
1.D.234  The Shockwave-mediated Delivery of Paclitaxel Aggregates (SD-PA) Family
1.D.235  The Amphiphilic Nucleic Acids (ANA) Family
1.D.236  The Chiral E-Tiling DNA NanoTube (CET-DNA-NT) Family
1.D.237  The Bispidine Scafford Transporter (BST) Family
1.D.238  The Artificial Supramolecular Lithium Channel (ASLC) Family
1.D.239  The Optogenetic Activator Channel/Optogenetic Indicator Sensor (OAC/OIS) Family
1.D.240  The Polymeric Nanofluidic Membrane (PNM) Family
1.D.241  The Synthetic alpha-Helical Nanopore Reactor (pPor) Family
1.D.242  The Dual Ion Channel/Conductor (DICC) Family
1.D.243  The Soy Protein NanoParticle (SPNP) Family
1.D.244  The Divalent Aptamer-Functionalized Nanochannel (DAF-NC) Family
1.D.245  The Fullerene Film Nanoporous Amorphous Carbon Monolayer (FFF) Family
1.D.246  The Crown Ether Macrocycle K+ Channel (CEM_K+C) Family
1.D.247  The Unimolecular Artificial Potassium Ion (K+) Channel (UAK+C) Family
1.D.248  The Vermiculite-based Hetero-NanoChannel (VHNC) Family
1.D.249  The Photo-responsive Zinc Ionophore (PZI) Family
1.D.250  The Amphiphilic Mitochondrial Targeting Polymer (TMP) Carrier (TMP-C) Family
1.D.251  The Redox-Regulated Synthetic Channel (RRSC) Family
1.D.252  The Sculpted Ion Conducting Beta Barrel-NanoPore (SIC-BB-NP) Family
1.D.253  The Proteosomal Beta-Barrel NanoPore (P-BB-NP) Family
1.D.254  The Transmembrane Graphene Electron Tunnel (TGET) Family
1.D.255  The Pyran Nitrile Blood-Brain Barrier Microtubule-mediated Transcytosis (PN-BBB-MTC) Family
1.D.256  Supramolecular Channels in Gap Junctions (SC-GJ) Family
1.D.257  The Artificial Membrane Transport Metabolon (MTM) Family
1.D.258  The Spiropyran-Photoswitchable Ion Nanochannel (S-PIN) Family
1.D.259  The PEG-Grafted Poly(Terphenyl Piperidinium) Anion Exchange Membrane (PEG-PTP-AEM) Family
1.D.260  The Artificial Bottlebrush Polymer Channel (ABPC) Family
1.D.261  The Self-assembled I-Quartet (HCx) Artificial Water Channel (HCx-AWC) Family
1.D.262  The Gas-transporting Heparin-modified Polyether Ketone Hollow Fiber Membrane (PEEK-HFM) Family
1.D.263  The Ink Copolymer Membrane (ICM) Family
1.D.264  The Polysulfone Ultrafiltration Membrane (PUM) Family
1.D.265  The Non-Viral Gene Therapy using Membrane-active Peptide (NVGT-MP) Family
1.D.266  The Pyrimidine Nucleoside-treated Membranes (PNtM) Family
1.D.267  The Pore-forming Short-chain Synthetic beta-Peptide (PSSP) Family
1.D.268  The Vitamin 13 Copper metal-Organic Contraceptive (VB13-COC) Family
1.D.269  The Membrane-penitrating Cyclic Peptide (MpCP) Family
1.D.270  Hydrazide-linked Pyridine-Artificial Proton Channel (HP-APC) Family
1.D.271  The K+-permeable Helical Foldamer (K+-HF) Family
1.D.272  The Supramolecular Zn2+ Channel (SZnC) Family
1.D.273  The Artificial Tyroserleutide Transporter (ATT or 5F-C12) Family
1.D.274  The Heterochiral Peptide Water Channel (HP-WC) Family
1.D.275  The Polyacrylonitrile Nanofiltration Membrane (PNFM) Family
1.D.276  The Anti-Microbial Pore-forming Peptide. C14R (AMP-C14R) Family
1.D.277  The Nanostructured Graphene Oxide Membrane (GOM) Family
1.D.278  The Amphipathic Pyranochromene Derivative (APD) Family
1.D.279  The Lysosomal Membrane Permeabilization LLOMe peptide (LLOMe) Family
1.D.280  The Vesicle Fusion-based Bionic K+ Porin (VFBP) Family
1.D.281  Aromatic Foldamer-derived Transmembrane Transporter (AFTT) Family
1.D.282  Photodynamically-modulated Membrane Mobility Regulates a Synthetic Transporter (PMM-ST) Family
1.D.283  The Azobenzene-photoswitch-regulated RegX3 (Tris-thiourea transporter) (AP-RegX3) Family
1.D.284  The Arachidonic Acid/Fatty Acid Ionophore (AAFAI) Family
1.D.285  The Relay Aryl Azopyrazole, Photoswitchable Ion Transporter (RAAP-IT) Family
1.D.286  The Multilobe Magnetic Liposome (MML) Family for Cargo Delivery
1.D.287  The Menadione (MEN) Family
1.D.288  The Ziapin2-mediated Photostimulation of Excitation-Contraction Coupling (ZP-ECC) Family
1.D.289  The Prymnesin Pore-forming Molecule (PPM) Family
1.D.290  The Size-tunable Transmembrane Nanopore (ST-NP) Family
1.D.291  The Artificial Water Channel (AWC) Family
1.D.292  The 280 kDa, 18 subunit Pore-forming Complex (PfC:CsgFG) Family
1.D.293  The Chloride Channel with Molecular Hourglass Shape and Anion-π Interactions (HG-AP-CLC) Family
1.D.294  The Self-Assembled Alkyl-Ureido-Trianglamine Artificial Water Channel (AWC2) Family
1.D.295  The Fluorofoldamer-based Water Channel (FF-AWC) Family
1.D.296  The Redox Regulated Synthetic Channel (RRSC) Family
1.D.297  The G-Quadruplex-based K+ Channel (GQ-KC) Family
1.D.298  The Synthetic CFTR-like Preferentially Anionic Channel (SCPAC) Family
1.D.299  The Artificial TrpA1-like Cation Channel (ATCC) Family
1.D.300  The Artificial DNA-encoded K+ Channel Mimic (ADKCM) Family
1.D.301  The Photosynthetic Membrane-like Light-driven Cation Transport (PMLCT) Family
1.D.302  The Naphthalene Diimine Chloride Channel (NDCC) Family
1.D.303  The 4,6-dihydroxy-isophthalamide Multiple Stimuli Responsive Anionophore (MSR-A) Family
1.D.304  The Crown Ether Crystal Na+ Pore (CECNaP) Family
1.D.305  The Redox-Regulated Synthetic Ion Channel (RR-SIC) Family
1.D.306  The Helical Folded Na+ NanoPore (HFS-NP) Family
1.D.307  The Rectifying Artificial Biomimetic NanoChannel (RAB-NC) Family
1.D.308  The Artificial DNA Framework Channel (ADFC) Family
1.D.309  The High-Density Elastomeric Cl- Nanochannel (HDE-ClNC) Family
1.D.311  The Core Module K+ Channel (CMKC) Family
1.D.312  The Chimeric Alpha-Peptide-Oligourea Foldamer-Chloride Channel (POF-CC) Family
1.D.313  The Polymeric Nanofluidic Membrane Ion Transporter (PNMIT) Family
1.D.314  The Heteropolymeric Transmembrane K+ Channel (HTKC) Family
1.D.315  The Periodic Mesoporous Organosilica (PMO) Family
1.D.316  The Thiazole-based DNA Binding Peptide mimic (TDBP2) Family
1.D.317  The Porous TiO2/Silver Antibacterial Layer (PTSA-L) Family
1.D.318  The Synthetic Delivery M13 Phage (SDM13P) Family
1.D.319  The DNA Origami Transmembrane Large Porin (DOTLP) Family
1.D.320  The Hyperbranched Polymer-Based Proton Transporter (HPPH3) Family
1.D.321  The Chemosynthetic Macromolecule-Extended Pillararene Macrocycle NanoPore (EPM-NP) Family
1.D.322  The Synthetic Chloride Transporters (SClTr) Family
1.D.323  The Fe2+-Transporting Octapeptide, SGYGYGYG (SGYGYGYG) Family
1.D.324  The Helically Folded Ionic Nanopores (HF-INP) Family
1.D.325  The Polymer and Dentrimer Transmembrane Ion Nanopore (PAD-INP) Family
1.D.326  The Azo-PMA Nucleic Acid & Protein NanoPore (Azo-PMA NP-NP) Family
1.D.327  The Cascaded Hydrated Acid Cation Channel (CHACC) Family
1.D.328  The Water-Transporting Peptide Metallomacrocyclic Pore (WTP-MP) Family
1.D.329  The Ethane-modified DNA NanoPore (ED-NP) Family
1.D.330  The Chemogenetic Ion Channel (CIC) Family
1.D.331  The MultiCompartment Synthetic Protocell (MCSP) Family
1.D.332  The Artificial Proton-coupled Electron Transfer (AP-ET) Family
1.D.333  The Artificial Signal Transduction System (AISTS) Family
1.D.334  The Multipore Transmembrane Ion Channel (MTM-IC) Family
1.D.335  Artificial Transmembrane Signal Transduction for Liposomal Cargo Release (ATST-LCR) Family
1.D.336  The TrtraBenzylPhosphonium Mitochondrial-targeting Artificial Anion Channel (TBP-AAC) Family
1.D.337  The Photo-Switchable Interaction Regulated K+ Transmembrane Transport (PSI-KTT) Family
1.D.338  The Biosensor Platform for Detecting the Dissipation of Transmembrane Gradients in Single Liposomes (BP-DDTG) Family
1.D.342  Family 1.D.342